BABAM1 (BRISC and BRCA1 A complex member 1)
Signalling relations curated in SPIKE. Organism: Homo sapiens.

- Member of: Abraxas-BRCA1 (complex)
- Downstream: BABAM1 activates (+) BRCA1 by physical interaction [Feng 2009, PMID 19261748] [Wang 2009, PMID 19261749]
- Interacts with: BRCC3 (IP) [PMID 19615732]; BABAM2 (IP) [PMID 16189514, 17353931, 19615732]